Pathway figure: Mechanism of regulatory actions of E2 on MAP1A and hemoglobin A transcription
Paper: Proteomic Identification of Pathways Responsible for the Estradiol Therapeutic Window in AD Animal Models. Jie Cui, et al. Front Cell Neurosci. 2019;13:437. PMC6804529, FIGURE 5
Candidate Homo sapiens genes, from OCR of the figure and alias matching: MAPK3, MAPK1, HBM, HBA1, HBA2, AKT3, AKT1, AKT2, HBG2, HBQ1, HBZ, MAP2K1, MAP2K2, PIK3R6, PIK3R5, PIK3R4, PIK3CA, HBB, HBD, HBE1, HBG1, PIK3R3, PIK3CB, PIK3CD, PIK3CG

Caption: Mechanism of regulatory actions of E2 on MAP1A and hemoglobin α transcription. Estrogen (E2 shown as a yellow triangle) binds the estrogen receptor (ER shown as a blue oval) to form a complex. The E2-ER complex triggers the activation of MAPK pathway and PI3K/AKT pathway, leading to the upregulation of MAP1A and hemoglobin α, respectively.
